Pathway figure: Strong as a Hippo’s Heart: Biomechanical Hippo Signaling During Zebrafish Cardiac Development
Paper: Strong as a Hippo’s Heart: Biomechanical Hippo Signaling During Zebrafish Cardiac Development. Dorothee Bornhorst, et al. Front Cell Dev Biol. 2021;9:731101. PMC8375320, F1
Candidate Danio rerio genes, from OCR of the figure and alias matching: piezo1, flt4, sav1, mst1, lats1, wwtr1, yap1, lats2
Candidate Homo sapiens genes, from OCR of the figure and alias matching: PIEZO1, FLT4, SAV1, MST1, LATS1, WWTR1, YAP1, LATS2, PIEZO2
Candidate Mus musculus genes, from OCR of the figure and alias matching: Piezo1, Flt4, Sav1, Mst1, Lats1, Wwtr1, Yap1, Lats2, Piezo2

Caption: Biomechanical Hippo signaling pathways in the zebrafish endocardium. Biomechanical forces are sensed and transmitted by the mechanosensitive protein Cadherin-5 (Cdh5) and Piezo1/2 ion channels. This turns the Hippo signaling pathway to an inactive state (right) and results in the nuclear translocation of unphosphorylated YAP1/WWTR1 transcription factors where they form a complex with TEAD transcription factors to regulate gene expression. In the absence of biomechanical stimuli, the Hippo signaling pathway is active (left). This initiates a cascade of phosphorylation events on MST1/MST2 and LATS1/LATS2 kinases, which phosphorylate YAP1/WWTR1 proteins that are retained in the cytoplasm or become proteolytically degraded.
